IPO4 (Homo sapiens): relations recorded in Comparative Toxicogenomics Database
Pathway Commons computed the links between genes from records about chemicals. Many just mean that two genes share a chemical or a treatment in the cited papers.

IPO4 has its expression controlled by FGF2 [PMID 37664457]; PPARA [PMID 19710929].
IPO4 has its state changed by OGA.
IPO4 is affected by 17beta-estradiol [PMID 23019147, 31614463]; 2,2',4,4'-Tetrabromodiphenyl ether [PMID 31675489]; 2-amino-14,16-dimethyloctadecan-3-ol [PMID 32044396]; 4,4'-sulfonyldiphenol [PMID 34186270]; Aflatoxin B2 alpha [PMID 30157460]; Bisphenol B [PMID 34186270]; acrylamide [PMID 32763439]; aflatoxin B1 [PMID 30157460]; aflatoxin M1 [PMID 30928695]; all-trans-retinoic acid [PMID 23724009, 33167477]; atrazine [PMID 22378314]; benzo[a]pyrene [PMID 30157460]; benzo[e]pyrene [PMID 30157460]; bisphenol A [PMID 17989879, 25181051, 30903817, 31601247, 37567409]; bisphenol F [PMID 31601247]; cisplatin [PMID 27594783]; cobalt dichloride [PMID 19320972, 19376846]; cyclosporin A [PMID 20106945, 22147139, 25562108]; decabromodiphenyl ether [PMID 31675489]; dicrotophos [PMID 28302478]; doxorubicin [PMID 29803840]; enzyme inhibitor [PMID 23301498]; ethyl methanesulfonate [PMID 23649840]; formaldehyde [PMID 23649840]; fulvestrant [PMID 31601247].
IPO4 is affected by genistein [PMID 23019147]; hydrogen peroxide [PMID 20044591]; ivermectin [PMID 32959892]; methapyrilene [PMID 30157460]; methyl methanesulfonate [PMID 23649840]; nickel atom [PMID 24768652, 25583101]; ozone [PMID 35430440]; paracetamol [PMID 21420995, 22230336, 33387578]; perfluorononanoic acid [PMID 32588087]; perfluorooctanoic acid [PMID 26879310]; pirinixic acid [PMID 19710929]; progesterone [PMID 18037150]; ribonucleotide; silicon dioxide [PMID 25895662]; sodium arsenite [PMID 28589171]; sunitinib [PMID 31533062]; tert-butyl hydroperoxide [PMID 15336504]; testosterone [PMID 33359661]; titanium dioxide [PMID 30910687]; valproic acid [PMID 17292431, 19101580, 23179753, 25979313, 29154799, 29501571].